Glycan: (GlcNAc)1 (Man)12
KEGG glycan G04108

[Properties]
Mass: 2166.9
Composition: (GlcNAc)1 (Man)12

[Cross-references]
CCSD
GlyTouCan: G07085NZ
JCGGDB: JCGG-STR010702
